kaempferol-7-methyl ether
Rattus norvegicus, Comparative Toxicogenomics Database, MeSH C541117

Kaempferol-7-methyl ether results in increased activity of protein:
- Mapk1, Mapk3 (PMID 19265714)

Kaempferol-7-methyl ether results in increased expression of mRNA:
- Hmox1 (PMID 19265714)

Kaempferol-7-methyl ether results in increased expression of protein:
- Hmox1 (PMID 19265714)
